Reaction: CTP + N-Trimethyl-2-aminoethylphosphonate <-> Diphosphate + CMP-N-trimethyl-2-aminoethylphosphonate (SABIO-RK)